GlcNAc-1-6-anhydro-MurNAc-pentapeptide (cpd36430) in ModelSEED biochemistry

formula C39H62N8O19R, charge -1; SMILES *C([NH3+])CCC[C@H](NC(=O)CC[C@@H](NC(=O)[C@H](C)NC(=O)[C@@H](C)O[C@H]1[C@H](O[C@@H]2O[C@H](CO)[C@@H](O)[C@H](O)[C@H]2NC(C)=O)C2COC(O2)[C@@H]1NC(C)=O)C(=O)[O-])C(=O)N[C@H](C)C(=O)N[C@H](C)C(=O)[O-]

Synonyms: a GlcNAc-1,6-anhydro-MurNAc-pentapeptide; a beta-D-GlcNAc-(1->4)-N-acetyl-1,6-anhydromuramoyl-pentapeptide

MetaCyc GlcNAc-1-6-anhydro-MurNAc-pentapeptide

Formed in:
- Peptidoglycan-dimer <=> NAcMur-Peptide-NAcGlc-Undecaprenols + GlcNAc-1-6-anhydro-MurNAc-pentapeptide (rxn44313)
Consumed in:
- H2O + GlcNAc-1-6-anhydro-MurNAc-pentapeptide <=> D-Alanine + CPD0-1176 (rxn47485)